RHEA:60972: hexan-1-ol + NAD(+) = hexanal + NADH + H(+)

Left side:
- hexan-1-ol: CHEBI:87393; formula C6H14O, charge 0; SMILES CCCCCCO
- NAD(+) [NAD(1−)]: CHEBI:57540; formula C21H26N7O14P2, charge -1; SMILES NC(=O)c1ccc[n+]([C@@H]2O[C@H](COP(=O)([O-])OP(=O)([O-])OC[C@H]3O[C@@H](n4cnc5c(N)ncnc54)[C@H](O)[C@@H]3O)[C@@H](O)[C@H]2O)c1
Right side:
- hexanal: CHEBI:88528; formula C6H12O, charge 0; SMILES CCCCCC=O
- NADH [NADH(2−)]: CHEBI:57945; formula C21H27N7O14P2, charge -2; SMILES NC(=O)C1=CN([C@@H]2O[C@H](COP(=O)([O-])OP(=O)([O-])OC[C@H]3O[C@@H](n4cnc5c(N)ncnc54)[C@H](O)[C@@H]3O)[C@@H](O)[C@H]2O)C=CC1
- H(+) [hydron]: CHEBI:15378; formula H, charge 1; SMILES [H+]
Reaction SMILES (left to right): CCCCCCO.NC(=O)C1=CC=C[N+]([C@@H]2O[C@H](COP(=O)([O-])OP(=O)([O-])OC[C@H]3O[C@@H](N4C=NC5=C4N=CN=C5N)[C@H](O)[C@@H]3O)[C@@H](O)[C@H]2O)=C1>>[H]C(=O)CCCCC.NC(=O)C1=CN([C@@H]2O[C@H](COP(=O)([O-])OP(=O)([O-])OC[C@H]3O[C@@H](N4C=NC5=C4N=CN=C5N)[C@H](O)[C@@H]3O)[C@@H](O)[C@H]2O)C=CC1.[H+]
Status: approved, chemically balanced.
Gene Ontology function: GO:0004022 alcohol dehydrogenase (NAD+) activity
Cross-references: MetaCyc HEXANOL-RXN
Specific form of: a primary alcohol + NAD(+) = an aldehyde + NADH + H(+) (RHEA:10736)

Enzymes curated in Swiss-Prot (13 proteins, 9 organisms):
- Homo sapiens (Human): ADH1B, Alcohol dehydrogenase 1B (P00325; physiological direction left-to-right; experimental; PMID:3676282); ADH1A, Alcohol dehydrogenase 1A (P07327; physiological direction left-to-right; by similarity); ADH7, All-trans-retinol dehydrogenase [NAD(+)] ADH7 (P40394; physiological direction left-to-right and right-to-left; experimental; PMID:9600267)
- Macaca mulatta (Rhesus macaque): ADH1A, Alcohol dehydrogenase 1A (P28469; physiological direction left-to-right; experimental; PMID:1618764)
- Saccharomyces cerevisiae (strain ATCC 204508 / S288c) (Baker's yeast): ADH1, Alcohol dehydrogenase 1 (P00330; physiological direction left-to-right; experimental; PMID:3546317); ADH2, Alcohol dehydrogenase 2 (P00331; physiological direction left-to-right; experimental; PMID:3546317); ADH3, Alcohol dehydrogenase 3, mitochondrial (P07246; physiological direction left-to-right; experimental; PMID:3546317)
- Thermococcus barophilus: TBCH5v1_0547, Alcohol dehydrogenase (A0A0S1X9S7; experimental; PMID:33428959)
- Mus musculus (Mouse): Adh7, All-trans-retinol dehydrogenase [NAD(+)] ADH7 (Q64437; physiological direction left-to-right and right-to-left; by similarity)
- Pan troglodytes (Chimpanzee): ADH1B, Alcohol dehydrogenase 1B (Q5R1W2; physiological direction left-to-right; by similarity)
- Papio hamadryas (Hamadryas baboon): ADH1B, Alcohol dehydrogenase 1B (P14139; physiological direction left-to-right; by similarity)
- Pongo abelii (Sumatran orangutan) (Pongo pygmaeus abelii): ADH1A, Alcohol dehydrogenase 1A (Q5RBP7; physiological direction left-to-right; by similarity)
- Rattus norvegicus (Rat): Adh7, All-trans-retinol dehydrogenase [NAD(+)] ADH7 (P41682; physiological direction left-to-right and right-to-left; by similarity)

Literature: PMID:9600267
